References for The Cation Channel-forming Heat Shock Protein-70 (Hsp70) Family (TC 1.A.33)

Abkin, S.V., O.S. Ostroumova, E.Y. Komarova, D.A. Meshalkina, M.A. Shevtsov, B.A. Margulis, and I.V. Guzhova. (2016). Phloretin increases the anti-tumor efficacy of intratumorally delivered heat-shock protein 70 kDa (HSP70) in a murine model of melanoma. Cancer Immunol Immunother 65: 83-92.
Arispe, N. and A. DeMaio. (2000). ATP and ADP modulate a cation channel formed by Hsc70 in acidic phospholipid membranes. J. Biol. Chem. 275: 30839-30843.
Evensen, N.A., C. Kuscu, H.L. Nguyen, K. Zarrabi, A. Dufour, P. Kadam, Y.J. Hu, A. Pulkoski-Gross, W.F. Bahou, S. Zucker, and J. Cao. (2013). Unraveling the role of KIAA1199, a novel endoplasmic reticulum protein, in cancer cell migration. J Natl Cancer Inst 105: 1402-1416.
Gross, C., W. Koelch, A. DeMaio, N. Arispe, and G. Multhoff. (2003). Cell surface-bound heat shock protein 70 (Hsp70) mediates perforin-independent apoptosis by specific binding and uptake of granzyme B. J. Biol. Chem. 278: 41173-41181.
Hughes, S.J., T. Antoshchenko, Y. Chen, H. Lu, J.C. Pizarro, and H.W. Park. (2016). Probing the ATP Site of GRP78 with Nucleotide Triphosphate Analogs. PLoS One 11: e0154862.
Misra, U.K., M. Gonzalez-Gronow, G. Gawdi, and S.V. Pizzo. (2005). The role of MTJ-1 in cell surface translocation of GRP78, a receptor for alpha 2-macroglobulin-dependent signaling. J Immunol 174: 2092-2097.
Spaan, C.N., R.J. de Boer, W.L. Smit, J.H. van der Meer, M. van Roest, J.L. Vermeulen, P.J. Koelink, M.A. Becker, S. Go, J. Silva, W.J. Faller, G.R. van den Brink, V. Muncan, and J. Heijmans. (2023). Grp78 is required for intestinal Kras-dependent glycolysis proliferation and adenomagenesis. Life Sci Alliance 6:.
Steel, G.J., D.M. Fullerton, J.R. Tyson, and C.J. Stirling. (2004). Coordinated activation of Hsp70 chaperones. Science 303: 98-101.
Sukhoplyasova, M., A.M. Keith, E.M. Perrault, H.E. Vorndran, A.S. Jordahl, M.E. Yates, A. Pastor, Z. Li, M.L. Freaney, R.A. Deshpande, D.B. Adams, C.J. Guerriero, S. Shi, T.R. Kleyman, O.B. Kashlan, J.L. Brodsky, and T.M. Buck. (2023). Lhs1 dependent ERAD is determined by transmembrane domain context. Biochem. J. 480: 1459-1473.
van der Woude, A.D., K.R. Mahendran, R. Ummels, S.R. Piersma, T.V. Pham, C.R. Jiménez, K. de Punder, N.N. van der Wel, M. Winterhalter, J. Luirink, W. Bitter, and E.N. Houben. (2013). Differential detergent extraction of mycobacterium marinum cell envelope proteins identifies an extensively modified threonine-rich outer membrane protein with channel activity. J. Bacteriol. 195: 2050-2059.